iSFV_1184: Glycerophospholipid Metabolism (part 1 of 2)
Organism: Shigella flexneri 5 str. 8401
224 reactions and 22 genes.

1. Acyl-(acyl carrier protein):phosphate acyltransferase (C12:0) (ACPPAT120)
   Dodecanoyl-ACP (n-C12:0ACP) + H+ + Phosphate => Acyl carrier protein + Dodecanoly-phosphate (n-C12:0)  (cytosol)
   Genes: acpP [SFV_1114] and plsX [SFV_1110]

2. Acyl-phosphate:glycerol-3-phosphate acyltransferase (C12:0) (APG3PAT120)
   Dodecanoly-phosphate (n-C12:0) + Glycerol 3-phosphate => 1-dodecanoyl-sn-glycerol 3-phosphate + H+ + Phosphate  (cytosol)
   Genes: ygiH [SFV_3099]

3. 1-tetradecanoyl-sn-glycerol 3-phosphate O-acyltransferase (n-C12:0) (AGPAT120), EC 2.3.1.51
   1-dodecanoyl-sn-glycerol 3-phosphate + Dodecanoyl-ACP (n-C12:0ACP) => Acyl carrier protein + 1,2-didodecanoyl-sn-glycerol 3-phosphate  (cytosol)
   Genes: plsC [SFV_3067]

4. CDP-diacylglycerol synthetase (n-C12:0) (DASYN120), EC 2.7.7.41
   CTP + H+ + 1,2-didodecanoyl-sn-glycerol 3-phosphate => CDP-1,2-didodecanoylglycerol + Diphosphate  (cytosol)
   Genes: cdsA [SFV_0158]

5. CDP-Diacylglycerol pyrophostatase (n-C12:0) (CDAPPA120), EC 3.6.1.26
   CDP-1,2-didodecanoylglycerol + H2O => CMP + 2 H+ + 1,2-didodecanoyl-sn-glycerol 3-phosphate  (cytosol)
   Genes: cdh [SFV_3576]

6. Phosphatidate phosphatase (n-C12:0) (PAPA120)
   H2O + 1,2-didodecanoyl-sn-glycerol 3-phosphate => 1,2-Diacyl-sn-glycerol (didodecanoyl, n-C12:0) + Phosphate  (cytosol)
   Genes: pgpB [SFV_1291]

7. Diacylglycerol kinase (n-C12:0) (DAGK120)
   1,2-Diacyl-sn-glycerol (didodecanoyl, n-C12:0) + ATP => ADP + H+ + 1,2-didodecanoyl-sn-glycerol 3-phosphate  (cytosol)
   Genes: dgkA [SFV_4171]

8. Phosphatidylglycerol synthase (n-C12:0) (PGSA120), EC 2.7.8.5
   CDP-1,2-didodecanoylglycerol + Glycerol 3-phosphate => CMP + H+ + Phosphatidylglycerophosphate (didodecanoyl, n-C12:0)  (cytosol)
   Genes: pgsA [SFV_1956]

9. Phosphatidylglycerol phosphate phosphatase (n-C14:0) (PGPP120), EC 3.1.3.27
   H2O + Phosphatidylglycerophosphate (didodecanoyl, n-C12:0) => Phosphatidylglycerol (didodecanoyl, n-C12:0) + Phosphate  (cytosol)
   Genes: pgpB [SFV_1291] or pgpA [SFV_0383]

10. Lysophospholipase L2 (acyltransferase, 2-acyl-glycerophosphoethanolamine, n-C12:0) (LPLIPAL2ATE120)
   2-Acyl-sn-glycero-3-phosphoethanolamine (n-C12:0) + Phosphatidylglycerol (didodecanoyl, n-C12:0) => Acyl phosphatidylglycerol (n-C12:0) + Sn-Glycero-3-phosphoethanolamine  (cytosol)
   Genes: pldB [SFV_3673]

11. Glycerophosphodiester phosphodiesterase (Glycerophosphoethanolamine) (GPDDA2), EC 3.1.4.46, 3.1.4.2
   Sn-Glycero-3-phosphoethanolamine + H2O => Ethanolamine + Glycerol 3-phosphate + H+  (cytosol)
   Genes: ugpQ [SFV_3452]

12. Acyl-phosphate:glycerol-3-phosphate acyltransferase (C14:0) (APG3PAT140)
   Glycerol 3-phosphate + Tetradecanoyl-phosphate (n-C14:0) => 1-tetradecanoyl-sn-glycerol 3-phosphate + H+ + Phosphate  (cytosol)
   Genes: ygiH [SFV_3099]

13. 1-tetradecanoyl-sn-glycerol 3-phosphate O-acyltransferase (n-C14:0) (AGPAT140), EC 2.3.1.51
   1-tetradecanoyl-sn-glycerol 3-phosphate + Myristoyl-ACP (n-C14:0ACP) => Acyl carrier protein + 1,2-ditetradecanoyl-sn-glycerol 3-phosphate  (cytosol)
   Genes: plsC [SFV_3067]

14. CDP-diacylglycerol synthetase (n-C14:0) (DASYN140), EC 2.7.7.41
   CTP + H+ + 1,2-ditetradecanoyl-sn-glycerol 3-phosphate => CDP-1,2-ditetradecanoylglycerol + Diphosphate  (cytosol)
   Genes: cdsA [SFV_0158]

15. CDP-Diacylglycerol pyrophostatase (n-C14:0) (CDAPPA140), EC 3.6.1.26
   CDP-1,2-ditetradecanoylglycerol + H2O => CMP + 2 H+ + 1,2-ditetradecanoyl-sn-glycerol 3-phosphate  (cytosol)
   Genes: cdh [SFV_3576]

16. Phosphatidate phosphatase (n-C14:0) (PAPA140)
   H2O + 1,2-ditetradecanoyl-sn-glycerol 3-phosphate => 1,2-Diacyl-sn-glycerol (ditetradecanoyl, n-C14:0) + Phosphate  (cytosol)
   Genes: pgpB [SFV_1291]

17. Diacylglycerol kinase (n-C14:0) (DAGK140)
   1,2-Diacyl-sn-glycerol (ditetradecanoyl, n-C14:0) + ATP => ADP + H+ + 1,2-ditetradecanoyl-sn-glycerol 3-phosphate  (cytosol)
   Genes: dgkA [SFV_4171]

18. Phosphatidylglycerol synthase (n-C14:0) (PGSA140)
   CDP-1,2-ditetradecanoylglycerol + Glycerol 3-phosphate => CMP + H+ + Phosphatidylglycerophosphate (ditetradecanoyl, n-C14:0)  (cytosol)
   Genes: pgsA [SFV_1956]

19. Phosphatidylglycerol phosphate phosphatase (n-C14:0) (PGPP140)
   H2O + Phosphatidylglycerophosphate (ditetradecanoyl, n-C14:0) => Phosphatidylglycerol (ditetradecanoyl, n-C14:0) + Phosphate  (cytosol)
   Genes: pgpB [SFV_1291] or pgpA [SFV_0383]

20. Lysophospholipase L2 (acyltransferase, 2-acyl-glycerophosphoethanolamine, n-C14:0) (LPLIPAL2ATE140)
   2-Acyl-sn-glycero-3-phosphoethanolamine (n-C14:0) + Phosphatidylglycerol (ditetradecanoyl, n-C14:0) => Acyl phosphatidylglycerol (n-C14:0) + Sn-Glycero-3-phosphoethanolamine  (cytosol)
   Genes: pldB [SFV_3673]

21. Lysophospholipase L2 (acyltransferase, 2-acyl-glycerophosphoglycerol, n-C14:0) (LPLIPAL2ATG140)
   2-Acyl-sn-glycero-3-phosphoglycerol (n-C14:0) + Phosphatidylglycerol (ditetradecanoyl, n-C14:0) => Acyl phosphatidylglycerol (n-C14:0) + Glycerophosphoglycerol  (cytosol)
   Genes: pldB [SFV_3673]

22. Glycerophosphodiester phosphodiesterase (Glycerophosphoglycerol) (GPDDA4), EC 3.1.4.46
   Glycerophosphoglycerol + H2O => Glycerol 3-phosphate + Glycerol + H+  (cytosol)
   Genes: ugpQ [SFV_3452]

23. Acyl-phosphate:glycerol-3-phosphate acyltransferase (C14:1) (APG3PAT141)
   Glycerol 3-phosphate + Tetradecanoyl-phosphate (n-C14:1) => 1-tetradec-7-enoyl-sn-glycerol 3-phosphate + H+ + Phosphate  (cytosol)
   Genes: ygiH [SFV_3099]

24. 1-tetradec-7-enoyl-sn-glycerol 3-phosphate O-acyltransferase (n-C14:1) (AGPAT141), EC 2.3.1.51
   1-tetradec-7-enoyl-sn-glycerol 3-phosphate + Cis-tetradec-7-enoyl-[acyl-carrier protein] (n-C14:1) => Acyl carrier protein + 1,2-ditetradec-7-enoyl-sn-glycerol 3-phosphate  (cytosol)
   Genes: plsC [SFV_3067]

25. CDP-diacylglycerol synthetase (n-C14:1) (DASYN141), EC 2.7.7.41
   CTP + H+ + 1,2-ditetradec-7-enoyl-sn-glycerol 3-phosphate => CDP-1,2-ditetradec-7-enoylglycerol + Diphosphate  (cytosol)
   Genes: cdsA [SFV_0158]

26. CDP-Diacylglycerol pyrophostatase (n-C14:1) (CDAPPA141), EC 3.6.1.26
   CDP-1,2-ditetradec-7-enoylglycerol + H2O => CMP + 2 H+ + 1,2-ditetradec-7-enoyl-sn-glycerol 3-phosphate  (cytosol)
   Genes: cdh [SFV_3576]

27. Phosphatidate phosphatase (n-C14:1) (PAPA141)
   H2O + 1,2-ditetradec-7-enoyl-sn-glycerol 3-phosphate => 1,2-Diacyl-sn-glycerol (ditetradec-7-enoyl, n-C14:1) + Phosphate  (cytosol)
   Genes: pgpB [SFV_1291]

28. Diacylglycerol kinase (n-C14:1) (DAGK141)
   1,2-Diacyl-sn-glycerol (ditetradec-7-enoyl, n-C14:1) + ATP => ADP + H+ + 1,2-ditetradec-7-enoyl-sn-glycerol 3-phosphate  (cytosol)
   Genes: dgkA [SFV_4171]

29. Phosphatidylglycerol synthase (n-C14:1) (PGSA141)
   CDP-1,2-ditetradec-7-enoylglycerol + Glycerol 3-phosphate => CMP + H+ + Phosphatidylglycerophosphate (ditetradec-7-enoyl, n-C14:1)  (cytosol)
   Genes: pgsA [SFV_1956]

30. Phosphatidylglycerol phosphate phosphatase (n-C14:1) (PGPP141)
   H2O + Phosphatidylglycerophosphate (ditetradec-7-enoyl, n-C14:1) => Phosphatidylglycerol (ditetradec-7-enoyl, n-C14:1) + Phosphate  (cytosol)
   Genes: pgpB [SFV_1291] or pgpA [SFV_0383]

31. Lysophospholipase L2 (acyltransferase, 2-acyl-glycerophosphoethanolamine, n-C14:1) (LPLIPAL2ATE141)
   2-Acyl-sn-glycero-3-phosphoethanolamine (n-C14:1) + Phosphatidylglycerol (ditetradec-7-enoyl, n-C14:1) => Acyl phosphatidylglycerol (n-C14:1) + Sn-Glycero-3-phosphoethanolamine  (cytosol)
   Genes: pldB [SFV_3673]

32. Lysophospholipase L2 (acyltransferase, 2-acyl-glycerophosphoglycerol, n-C14:1) (LPLIPAL2ATG141)
   2-Acyl-sn-glycero-3-phosphoglycerol (n-C14:1) + Phosphatidylglycerol (ditetradec-7-enoyl, n-C14:1) => Acyl phosphatidylglycerol (n-C14:1) + Glycerophosphoglycerol  (cytosol)
   Genes: pldB [SFV_3673]

33. Phosphatidylserine syntase (n-C14:1) (PSSA141)
   CDP-1,2-ditetradec-7-enoylglycerol + L-Serine => CMP + H+ + Phosphatidylserine (ditetradec-7-enoyl, n-C14:1)  (cytosol)
   Genes: pssA [SFV_2648]

34. Phosphatidylserine decarboxylase (n-C14:1) (PSD141)
   H+ + Phosphatidylserine (ditetradec-7-enoyl, n-C14:1) => CO2 + Phosphatidylethanolamine (ditetradec-7-enoyl, n-C14:1)  (cytosol)
   Genes: psd [SFV_4317]

35. Acyl-phosphate:glycerol-3-phosphate acyltransferase (C16:0) (APG3PAT160)
   Glycerol 3-phosphate + Hexadecanoyl-phosphate (n-C16:0) => 1-hexadecanoyl-sn-glycerol 3-phosphate + H+ + Phosphate  (cytosol)
   Genes: ygiH [SFV_3099]

36. 1-hexadecanoyl-sn-glycerol 3-phosphate O-acyltransferase (n-C16:0) (AGPAT160), EC 2.3.1.51
   1-hexadecanoyl-sn-glycerol 3-phosphate + Palmitoyl-ACP (n-C16:0ACP) => Acyl carrier protein + 1,2-dihexadecanoyl-sn-glycerol 3-phosphate  (cytosol)
   Genes: plsC [SFV_3067]

37. CDP-diacylglycerol synthetase (n-C16:0) (DASYN160), EC 2.7.7.41
   CTP + H+ + 1,2-dihexadecanoyl-sn-glycerol 3-phosphate => CDP-1,2-dihexadecanoylglycerol + Diphosphate  (cytosol)
   Genes: cdsA [SFV_0158]

38. CDP-Diacylglycerol pyrophostatase (n-C16:0) (CDAPPA160), EC 3.6.1.26
   CDP-1,2-dihexadecanoylglycerol + H2O => CMP + 2 H+ + 1,2-dihexadecanoyl-sn-glycerol 3-phosphate  (cytosol)
   Genes: cdh [SFV_3576]

39. Phosphatidate phosphatase (n-C16:0) (PAPA160), EC 3.1.3.4
   H2O + 1,2-dihexadecanoyl-sn-glycerol 3-phosphate => 1,2-Diacyl-sn-glycerol (dihexadecanoyl, n-C16:0) + Phosphate  (cytosol)
   Genes: pgpB [SFV_1291]

40. Diacylglycerol kinase (n-C16:0) (DAGK160), EC 2.7.1.107
   1,2-Diacyl-sn-glycerol (dihexadecanoyl, n-C16:0) + ATP => ADP + H+ + 1,2-dihexadecanoyl-sn-glycerol 3-phosphate  (cytosol)
   Genes: dgkA [SFV_4171]

41. Phosphatidylglycerol synthase (n-C16:0) (PGSA160), EC 2.7.8.5
   CDP-1,2-dihexadecanoylglycerol + Glycerol 3-phosphate => CMP + H+ + Phosphatidylglycerophosphate (dihexadecanoyl, n-C16:0)  (cytosol)
   Genes: pgsA [SFV_1956]

42. Phosphatidylglycerol phosphate phosphatase (n-C16:0) (PGPP160), EC 3.1.3.27
   H2O + Phosphatidylglycerophosphate (dihexadecanoyl, n-C16:0) => Phosphatidylglycerol (dihexadecanoyl, n-C16:0) + Phosphate  (cytosol)
   Genes: pgpA [SFV_0383] or pgpB [SFV_1291]

43. Lysophospholipase L2 (acyltransferase, 2-acyl-glycerophosphoethanolamine, n-C16:0) (LPLIPAL2ATE160)
   2-Acyl-sn-glycero-3-phosphoethanolamine (n-C16:0) + Phosphatidylglycerol (dihexadecanoyl, n-C16:0) => Acyl phosphatidylglycerol (n-C16:0) + Sn-Glycero-3-phosphoethanolamine  (cytosol)
   Genes: pldB [SFV_3673]

44. Lysophospholipase L2 (acyltransferase, 2-acyl-glycerophosphoglycerol, n-C16:0) (LPLIPAL2ATG160)
   2-Acyl-sn-glycero-3-phosphoglycerol (n-C16:0) + Phosphatidylglycerol (dihexadecanoyl, n-C16:0) => Acyl phosphatidylglycerol (n-C16:0) + Glycerophosphoglycerol  (cytosol)
   Genes: pldB [SFV_3673]

45. Phosphatidylserine syntase (n-C16:0) (PSSA160), EC 2.7.8.8
   CDP-1,2-dihexadecanoylglycerol + L-Serine => CMP + H+ + Phosphatidylserine (dihexadecanoyl, n-C16:0)  (cytosol)
   Genes: pssA [SFV_2648]

46. Phosphatidylserine decarboxylase (n-C16:0) (PSD160), EC 4.1.1.65
   H+ + Phosphatidylserine (dihexadecanoyl, n-C16:0) => CO2 + Phosphatidylethanolamine (dihexadecanoyl, n-C16:0)  (cytosol)
   Genes: psd [SFV_4317]

47. Acyl-phosphate:glycerol-3-phosphate acyltransferase (C16:1) (APG3PAT161)
   Glycerol 3-phosphate + Hexadecanoyl-phosphate (n-C16:1) => 1-hexadec-9-enoyl-sn-glycerol 3-phosphate + H+ + Phosphate  (cytosol)
   Genes: ygiH [SFV_3099]

48. 1-hexadec-7-enoyl-sn-glycerol 3-phosphate O-acyltransferase (n-C16:1) (AGPAT161), EC 2.3.1.51
   1-hexadec-9-enoyl-sn-glycerol 3-phosphate + Cis-hexadec-9-enoyl-[acyl-carrier protein] (n-C16:1) => Acyl carrier protein + 1,2-dihexadec-9-enoyl-sn-glycerol 3-phosphate  (cytosol)
   Genes: plsC [SFV_3067]

49. CDP-diacylglycerol synthetase (n-C16:1) (DASYN161), EC 2.7.7.41
   CTP + H+ + 1,2-dihexadec-9-enoyl-sn-glycerol 3-phosphate => CDP-1,2-dihexadec-9-enoylglycerol + Diphosphate  (cytosol)
   Genes: cdsA [SFV_0158]

50. CDP-Diacylglycerol pyrophostatase (n-C16:1) (CDAPPA161), EC 3.6.1.26
   CDP-1,2-dihexadec-9-enoylglycerol + H2O => CMP + 2 H+ + 1,2-dihexadec-9-enoyl-sn-glycerol 3-phosphate  (cytosol)
   Genes: cdh [SFV_3576]

51. Phosphatidate phosphatase (n-C16:1) (PAPA161)
   H2O + 1,2-dihexadec-9-enoyl-sn-glycerol 3-phosphate => 1,2-Diacyl-sn-glycerol (dihexadec-9-enoyl, n-C16:1) + Phosphate  (cytosol)
   Genes: pgpB [SFV_1291]

52. Diacylglycerol kinase (n-C16:1) (DAGK161)
   1,2-Diacyl-sn-glycerol (dihexadec-9-enoyl, n-C16:1) + ATP => ADP + H+ + 1,2-dihexadec-9-enoyl-sn-glycerol 3-phosphate  (cytosol)
   Genes: dgkA [SFV_4171]

53. Phosphatidylglycerol synthase (n-C16:1) (PGSA161), EC 2.7.8.5
   CDP-1,2-dihexadec-9-enoylglycerol + Glycerol 3-phosphate => CMP + H+ + Phosphatidylglycerophosphate (dihexadec-9-enoyl, n-C16:1)  (cytosol)
   Genes: pgsA [SFV_1956]

54. Phosphatidylglycerol phosphate phosphatase (n-C16:1) (PGPP161), EC 3.1.3.27
   H2O + Phosphatidylglycerophosphate (dihexadec-9-enoyl, n-C16:1) => Phosphatidylglycerol (dihexadec-9-enoyl, n-C16:1) + Phosphate  (cytosol)
   Genes: pgpB [SFV_1291] or pgpA [SFV_0383]

55. Cyclopropane fatty acid synthase (Phosphatidylglycerol, n-C16:0) (CFAS160G), EC 2.1.1.79
   2 S-Adenosyl-L-methionine + Phosphatidylglycerol (dihexadec-9-enoyl, n-C16:1) => 2 S-Adenosyl-L-homocysteine + Cyclopropane phosphatidylglycerol (dihexadec-9,10-cyclo-anoyl, n-C16:0 cyclo) + 2 H+  (cytosol)
   Genes: cfa [SFV_1683]

56. Lysophospholipase L2 (acyltransferase, 2-acyl-glycerophosphoethanolamine, n-C16:1) (LPLIPAL2ATE161)
   2-Acyl-sn-glycero-3-phosphoethanolamine (n-C16:1) + Phosphatidylglycerol (dihexadec-9-enoyl, n-C16:1) => Acyl phosphatidylglycerol (n-C16:1) + Sn-Glycero-3-phosphoethanolamine  (cytosol)
   Genes: pldB [SFV_3673]

57. Lysophospholipase L2 (acyltransferase, 2-acyl-glycerophosphoglycerol, n-C16:1) (LPLIPAL2ATG161)
   2-Acyl-sn-glycero-3-phosphoglycerol (n-C16:1) + Phosphatidylglycerol (dihexadec-9-enoyl, n-C16:1) => Acyl phosphatidylglycerol (n-C16:1) + Glycerophosphoglycerol  (cytosol)
   Genes: pldB [SFV_3673]

58. Phosphatidylserine syntase (n-C16:1) (PSSA161), EC 2.7.8.8
   CDP-1,2-dihexadec-9-enoylglycerol + L-Serine => CMP + H+ + Phosphatidylserine (dihexadec-9-enoyl, n-C16:1)  (cytosol)
   Genes: pssA [SFV_2648]

59. Phosphatidylserine decarboxylase (n-C16:1) (PSD161), EC 4.1.1.65
   H+ + Phosphatidylserine (dihexadec-9-enoyl, n-C16:1) => CO2 + Phosphatidylethanolamine (dihexadec-9enoyl, n-C16:1)  (cytosol)
   Genes: psd [SFV_4317]

60. Cyclopropane fatty acid synthase (Phosphatidylethanolamine, n-C16:0) (CFAS160E), EC 2.1.1.79
   2 S-Adenosyl-L-methionine + Phosphatidylethanolamine (dihexadec-9enoyl, n-C16:1) => 2 S-Adenosyl-L-homocysteine + Cyclopropane phosphatidylethanolamine (dihexadec-9,10-cyclo-anoyl, n-C16:0 cyclo) + 2 H+  (cytosol)
   Genes: cfa [SFV_1683]

61. Acyl-phosphate:glycerol-3-phosphate acyltransferase (C18:0) (APG3PAT180)
   Glycerol 3-phosphate + Octadecanoyl-phosphate (n-C18:0) => 1-octadecanoyl-sn-glycerol 3-phosphate + H+ + Phosphate  (cytosol)
   Genes: ygiH [SFV_3099]

62. 1-octadecanoyl-sn-glycerol 3-phosphate O-acyltransferase (n-C18:0) (AGPAT180), EC 2.3.1.51
   1-octadecanoyl-sn-glycerol 3-phosphate + Octadecanoyl-ACP (n-C18:0ACP) => Acyl carrier protein + 1,2-dioctadecanoyl-sn-glycerol 3-phosphate  (cytosol)
   Genes: plsC [SFV_3067]

63. CDP-diacylglycerol synthetase (n-C18:0) (DASYN180), EC 2.7.7.41
   CTP + H+ + 1,2-dioctadecanoyl-sn-glycerol 3-phosphate => CDP-1,2-dioctadecanoylglycerol + Diphosphate  (cytosol)
   Genes: cdsA [SFV_0158]

64. CDP-Diacylglycerol pyrophostatase (n-C18:0) (CDAPPA180), EC 3.6.1.26
   CDP-1,2-dioctadecanoylglycerol + H2O => CMP + 2 H+ + 1,2-dioctadecanoyl-sn-glycerol 3-phosphate  (cytosol)
   Genes: cdh [SFV_3576]

65. Phosphatidate phosphatase (n-C18:0) (PAPA180)
   H2O + 1,2-dioctadecanoyl-sn-glycerol 3-phosphate => 1,2-Diacyl-sn-glycerol (dioctadecanoyl, n-C18:0) + Phosphate  (cytosol)
   Genes: pgpB [SFV_1291]

66. Diacylglycerol kinase (n-C18:0) (DAGK180)
   1,2-Diacyl-sn-glycerol (dioctadecanoyl, n-C18:0) + ATP => ADP + H+ + 1,2-dioctadecanoyl-sn-glycerol 3-phosphate  (cytosol)
   Genes: dgkA [SFV_4171]

67. Phosphatidylglycerol synthase (n-C18:0) (PGSA180), EC 2.7.8.5
   CDP-1,2-dioctadecanoylglycerol + Glycerol 3-phosphate => CMP + H+ + Phosphatidylglycerophosphate (dioctadecanoyl, n-C18:0)  (cytosol)
   Genes: pgsA [SFV_1956]

68. Phosphatidylglycerol phosphate phosphatase (n-C18:0) (PGPP180), EC 3.1.3.27
   H2O + Phosphatidylglycerophosphate (dioctadecanoyl, n-C18:0) => Phosphatidylglycerol (dioctadecanoyl, n-C18:0) + Phosphate  (cytosol)
   Genes: pgpA [SFV_0383] or pgpB [SFV_1291]

69. Lysophospholipase L2 (acyltransferase, 2-acyl-glycerophosphoethanolamine, n-C18:0) (LPLIPAL2ATE180)
   2-Acyl-sn-glycero-3-phosphoethanolamine (n-C18:0) + Phosphatidylglycerol (dioctadecanoyl, n-C18:0) => Acyl phosphatidylglycerol (n-C18:0) + Sn-Glycero-3-phosphoethanolamine  (cytosol)
   Genes: pldB [SFV_3673]

70. Lysophospholipase L2 (acyltransferase, 2-acyl-glycerophosphoglycerol, n-C18:0) (LPLIPAL2ATG180)
   2-Acyl-sn-glycero-3-phosphoglycerol (n-C18:0) + Phosphatidylglycerol (dioctadecanoyl, n-C18:0) => Acyl phosphatidylglycerol (n-C18:0) + Glycerophosphoglycerol  (cytosol)
   Genes: pldB [SFV_3673]

71. Phosphatidylserine syntase (n-C18:0) (PSSA180), EC 2.7.8.8
   CDP-1,2-dioctadecanoylglycerol + L-Serine => CMP + H+ + Phosphatidylserine (dioctadecanoyl, n-C18:0)  (cytosol)
   Genes: pssA [SFV_2648]

72. Phosphatidylserine decarboxylase (n-C18:0) (PSD180), EC 4.1.1.65
   H+ + Phosphatidylserine (dioctadecanoyl, n-C18:0) => CO2 + Phosphatidylethanolamine (dioctadecanoyl, n-C18:0)  (cytosol)
   Genes: psd [SFV_4317]

73. Acyl-phosphate:glycerol-3-phosphate acyltransferase (C18:1) (APG3PAT181)
   Glycerol 3-phosphate + Octadecanoyl-phosphate (n-C18:1) => 1-octadec-11-enoyl-sn-glycerol 3-phosphate + H+ + Phosphate  (cytosol)
   Genes: ygiH [SFV_3099]

74. 1-octadec-7-enoyl-sn-glycerol 3-phosphate O-acyltransferase (n-C18:1) (AGPAT181), EC 2.3.1.51
   1-octadec-11-enoyl-sn-glycerol 3-phosphate + Cis-octadec-11-enoyl-[acyl-carrier protein] (n-C18:1) => Acyl carrier protein + 1,2-dioctadec-11-enoyl-sn-glycerol 3-phosphate  (cytosol)
   Genes: plsC [SFV_3067]

75. CDP-diacylglycerol synthetase (n-C18:1) (DASYN181), EC 2.7.7.41
   CTP + H+ + 1,2-dioctadec-11-enoyl-sn-glycerol 3-phosphate => CDP-1,2-dioctadec-11-enoylglycerol + Diphosphate  (cytosol)
   Genes: cdsA [SFV_0158]

76. CDP-Diacylglycerol pyrophostatase (n-C18:1) (CDAPPA181), EC 3.6.1.26
   CDP-1,2-dioctadec-11-enoylglycerol + H2O => CMP + 2 H+ + 1,2-dioctadec-11-enoyl-sn-glycerol 3-phosphate  (cytosol)
   Genes: cdh [SFV_3576]

77. Phosphatidate phosphatase (n-C18:1) (PAPA181)
   H2O + 1,2-dioctadec-11-enoyl-sn-glycerol 3-phosphate => 1,2-Diacyl-sn-glycerol (dioctadec-11-enoyl, n-C18:1) + Phosphate  (cytosol)
   Genes: pgpB [SFV_1291]

78. Diacylglycerol kinase (n-C18:1) (DAGK181)
   1,2-Diacyl-sn-glycerol (dioctadec-11-enoyl, n-C18:1) + ATP => ADP + H+ + 1,2-dioctadec-11-enoyl-sn-glycerol 3-phosphate  (cytosol)
   Genes: dgkA [SFV_4171]

79. Phosphatidylglycerol synthase (n-C18:1) (PGSA181), EC 2.7.8.5
   CDP-1,2-dioctadec-11-enoylglycerol + Glycerol 3-phosphate => CMP + H+ + Phosphatidylglycerophosphate (dioctadec-11-enoyl, n-C18:1)  (cytosol)
   Genes: pgsA [SFV_1956]

80. Phosphatidylglycerol phosphate phosphatase (n-C18:1) (PGPP181), EC 3.1.3.27
   H2O + Phosphatidylglycerophosphate (dioctadec-11-enoyl, n-C18:1) => Phosphatidylglycerol (dioctadec-11-enoyl, n-C18:1) + Phosphate  (cytosol)
   Genes: pgpB [SFV_1291] or pgpA [SFV_0383]

81. Cyclopropane fatty acid synthase (Phosphatidylglycerol, n-C18:0) (CFAS180G), EC 2.1.1.79
   2 S-Adenosyl-L-methionine + Phosphatidylglycerol (dioctadec-11-enoyl, n-C18:1) => 2 S-Adenosyl-L-homocysteine + Cyclopropane phosphatidylglycerol (dioctadec-11,12-cyclo-anoyl, n-C18:0 cyclo) + 2 H+  (cytosol)
   Genes: cfa [SFV_1683]

82. Lysophospholipase L2 (acyltransferase, 2-acyl-glycerophosphoethanolamine, n-C18:1) (LPLIPAL2ATE181)
   2-Acyl-sn-glycero-3-phosphoethanolamine (n-C18:1) + Phosphatidylglycerol (dioctadec-11-enoyl, n-C18:1) => Acyl phosphatidylglycerol (n-C18:1) + Sn-Glycero-3-phosphoethanolamine  (cytosol)
   Genes: pldB [SFV_3673]

83. Lysophospholipase L2 (acyltransferase, 2-acyl-glycerophosphoglycerol, n-C18:1) (LPLIPAL2ATG181)
   2-Acyl-sn-glycero-3-phosphoglycerol (n-C18:1) + Phosphatidylglycerol (dioctadec-11-enoyl, n-C18:1) => Acyl phosphatidylglycerol (n-C18:1) + Glycerophosphoglycerol  (cytosol)
   Genes: pldB [SFV_3673]

84. Phosphatidylserine syntase (n-C18:1) (PSSA181), EC 2.7.8.8
   CDP-1,2-dioctadec-11-enoylglycerol + L-Serine => CMP + H+ + Phosphatidylserine (dioctadec-11-enoyl, n-C18:1)  (cytosol)
   Genes: pssA [SFV_2648]

85. Phosphatidylserine decarboxylase (n-C18:1) (PSD181), EC 4.1.1.65
   H+ + Phosphatidylserine (dioctadec-11-enoyl, n-C18:1) => CO2 + Phosphatidylethanolamine (dioctadec-11-enoyl, n-C18:1)  (cytosol)
   Genes: psd [SFV_4317]

86. Cyclopropane fatty acid synthase (Phosphatidylethanolamine, n-C18:0) (CFAS180E), EC 2.1.1.79
   2 S-Adenosyl-L-methionine + Phosphatidylethanolamine (dioctadec-11-enoyl, n-C18:1) => 2 S-Adenosyl-L-homocysteine + Cyclopropane phosphatidylethanolamine (dioctadec-11,12-cyclo-anoyl, n-C18:0 cyclo) + 2 H+  (cytosol)
   Genes: cfa [SFV_1683]

87. Glycerol-3-phosphate acyltransferase (C12:0) (G3PAT120), EC 2.3.1.15
   Dodecanoyl-ACP (n-C12:0ACP) + Glycerol 3-phosphate => 1-dodecanoyl-sn-glycerol 3-phosphate + Acyl carrier protein  (cytosol)
   Genes: acpP [SFV_1114] and plsB [SFV_4172]

88. Glycerol-3-phosphate acyltransferase (C14:0) (G3PAT140), EC 2.3.1.15
   Glycerol 3-phosphate + Myristoyl-ACP (n-C14:0ACP) => 1-tetradecanoyl-sn-glycerol 3-phosphate + Acyl carrier protein  (cytosol)
   Genes: acpP [SFV_1114] and plsB [SFV_4172]

89. Glycerol-3-phosphate acyltransferase (C14:1) (G3PAT141), EC 2.3.1.15
   Glycerol 3-phosphate + Cis-tetradec-7-enoyl-[acyl-carrier protein] (n-C14:1) => 1-tetradec-7-enoyl-sn-glycerol 3-phosphate + Acyl carrier protein  (cytosol)
   Genes: acpP [SFV_1114] and plsB [SFV_4172]

90. Glycerol-3-phosphate acyltransferase (C16:0) (G3PAT160), EC 2.3.1.15
   Glycerol 3-phosphate + Palmitoyl-ACP (n-C16:0ACP) => 1-hexadecanoyl-sn-glycerol 3-phosphate + Acyl carrier protein  (cytosol)
   Genes: acpP [SFV_1114] and plsB [SFV_4172]

91. Glycerol-3-phosphate acyltransferase (C16:1) (G3PAT161), EC 2.3.1.15
   Glycerol 3-phosphate + Cis-hexadec-9-enoyl-[acyl-carrier protein] (n-C16:1) => 1-hexadec-9-enoyl-sn-glycerol 3-phosphate + Acyl carrier protein  (cytosol)
   Genes: acpP [SFV_1114] and plsB [SFV_4172]

92. Glycerol-3-phosphate acyltransferase (C18:0) (G3PAT180), EC 2.3.1.15
   Glycerol 3-phosphate + Octadecanoyl-ACP (n-C18:0ACP) => 1-octadecanoyl-sn-glycerol 3-phosphate + Acyl carrier protein  (cytosol)
   Genes: acpP [SFV_1114] and plsB [SFV_4172]

93. Glycerol-3-phosphate acyltransferase (C18:1) (G3PAT181), EC 2.3.1.15
   Glycerol 3-phosphate + Cis-octadec-11-enoyl-[acyl-carrier protein] (n-C18:1) => 1-octadec-11-enoyl-sn-glycerol 3-phosphate + Acyl carrier protein  (cytosol)
   Genes: acpP [SFV_1114] and plsB [SFV_4172]

94. Phosphatidylserine syntase (n-C14:0) (PSSA140)
   CDP-1,2-ditetradecanoylglycerol + L-Serine => CMP + H+ + Phosphatidylserine (ditetradecanoyl, n-C14:0)  (cytosol)
   Genes: pssA [SFV_2648]

95. Phosphatidylserine decarboxylase (n-C14:0) (PSD140)
   H+ + Phosphatidylserine (ditetradecanoyl, n-C14:0) => CO2 + Phosphatidylethanolamine (ditetradecanoyl, n-C14:0)  (cytosol)
   Genes: psd [SFV_4317]

96. Lysophospholipase L2 (acyltransferase, 2-acyl-glycerophosphoglycerol, n-C12:0) (LPLIPAL2ATG120)
   2-Acyl-sn-glycero-3-phosphoglycerol (n-C12:0) + Phosphatidylglycerol (didodecanoyl, n-C12:0) => Acyl phosphatidylglycerol (n-C12:0) + Glycerophosphoglycerol  (cytosol)
   Genes: pldB [SFV_3673]

97. Phosphatidylserine syntase (n-C12:0) (PSSA120), EC 2.7.8.8
   CDP-1,2-didodecanoylglycerol + L-Serine => CMP + H+ + Phosphatidylserine (didodecanoyl, n-C12:0)  (cytosol)
   Genes: pssA [SFV_2648]

98. Phosphatidylserine decarboxylase (n-C12:0) (PSD120), EC 4.1.1.65
   H+ + Phosphatidylserine (didodecanoyl, n-C12:0) => CO2 + Phosphatidylethanolamine (didodecanoyl, n-C12:0)  (cytosol)
   Genes: psd [SFV_4317]

99. Acylphosphatase (C12:0) (APH120)
   Dodecanoly-phosphate (n-C12:0) + H2O => Dodecanoate (n-C12:0) + 2 H+ + Phosphate  (cytosol)
   Genes: yccX

100. 2-acyl-glycerophospho-ethanolamine acyltransferase (n-C12:0) (2AGPEAT120)
   2-Acyl-sn-glycero-3-phosphoethanolamine (n-C12:0) + ATP + Dodecanoate (n-C12:0) => AMP + Phosphatidylethanolamine (didodecanoyl, n-C12:0) + Diphosphate  (cytosol)
   Genes: aas [SFV_2914]

101. 2-acyl-glycerophospho-glycerol acyltransferase (n-C12:0) (2AGPGAT120)
   2-Acyl-sn-glycero-3-phosphoglycerol (n-C12:0) + ATP + Dodecanoate (n-C12:0) => AMP + Phosphatidylglycerol (didodecanoyl, n-C12:0) + Diphosphate  (cytosol)
   Genes: aas [SFV_2914]

102. Acyl-(acyl carrier protein):phosphate acyltransferase (C14:0) (ACPPAT140)
   H+ + Myristoyl-ACP (n-C14:0ACP) + Phosphate => Acyl carrier protein + Tetradecanoyl-phosphate (n-C14:0)  (cytosol)
   Genes: acpP [SFV_1114] and plsX [SFV_1110]

103. Acylphosphatase (C14:0) (APH140)
   H2O + Tetradecanoyl-phosphate (n-C14:0) => 2 H+ + Phosphate + Tetradecanoate (n-C14:0)  (cytosol)
   Genes: yccX

104. 2-acyl-glycerophospho-ethanolamine acyltransferase (n-C14:0) (2AGPEAT140)
   2-Acyl-sn-glycero-3-phosphoethanolamine (n-C14:0) + ATP + Tetradecanoate (n-C14:0) => AMP + Phosphatidylethanolamine (ditetradecanoyl, n-C14:0) + Diphosphate  (cytosol)
   Genes: aas [SFV_2914]

105. 2-acyl-glycerophospho-glycerol acyltransferase (n-C14:0) (2AGPGAT140)
   2-Acyl-sn-glycero-3-phosphoglycerol (n-C14:0) + ATP + Tetradecanoate (n-C14:0) => AMP + Phosphatidylglycerol (ditetradecanoyl, n-C14:0) + Diphosphate  (cytosol)
   Genes: aas [SFV_2914]

106. Acyl-(acyl carrier protein):phosphate acyltransferase (C14:1) (ACPPAT141)
   H+ + Phosphate + Cis-tetradec-7-enoyl-[acyl-carrier protein] (n-C14:1) => Acyl carrier protein + Tetradecanoyl-phosphate (n-C14:1)  (cytosol)
   Genes: acpP [SFV_1114] and plsX [SFV_1110]

107. Acylphosphatase (C14:1) (APH141)
   H2O + Tetradecanoyl-phosphate (n-C14:1) => 2 H+ + Phosphate + Tetradecenoate (n-C14:1)  (cytosol)
   Genes: yccX

108. 2-acyl-glycerophospho-ethanolamine acyltransferase (n-C14:1) (2AGPEAT141)
   2-Acyl-sn-glycero-3-phosphoethanolamine (n-C14:1) + ATP + Tetradecenoate (n-C14:1) => AMP + Phosphatidylethanolamine (ditetradec-7-enoyl, n-C14:1) + Diphosphate  (cytosol)
   Genes: aas [SFV_2914]

109. 2-acyl-glycerophospho-glycerol acyltransferase (n-C14:1) (2AGPGAT141)
   2-Acyl-sn-glycero-3-phosphoglycerol (n-C14:1) + ATP + Tetradecenoate (n-C14:1) => AMP + Phosphatidylglycerol (ditetradec-7-enoyl, n-C14:1) + Diphosphate  (cytosol)
   Genes: aas [SFV_2914]

110. Acyl-(acyl carrier protein):phosphate acyltransferase (C16:0) (ACPPAT160)
   H+ + Palmitoyl-ACP (n-C16:0ACP) + Phosphate => Acyl carrier protein + Hexadecanoyl-phosphate (n-C16:0)  (cytosol)
   Genes: acpP [SFV_1114] and plsX [SFV_1110]

111. Acylphosphatase (C16:0) (APH160)
   H2O + Hexadecanoyl-phosphate (n-C16:0) => 2 H+ + Hexadecanoate (n-C16:0) + Phosphate  (cytosol)
   Genes: yccX

112. 2-acyl-glycerophospho-ethanolamine acyltransferase (n-C16:0) (2AGPEAT160), EC 2.3.1.40
   2-Acyl-sn-glycero-3-phosphoethanolamine (n-C16:0) + ATP + Hexadecanoate (n-C16:0) => AMP + Phosphatidylethanolamine (dihexadecanoyl, n-C16:0) + Diphosphate  (cytosol)
   Genes: aas [SFV_2914]

113. 2-acyl-glycerophospho-glycerol acyltransferase (n-C16:0) (2AGPGAT160)
   2-Acyl-sn-glycero-3-phosphoglycerol (n-C16:0) + ATP + Hexadecanoate (n-C16:0) => AMP + Phosphatidylglycerol (dihexadecanoyl, n-C16:0) + Diphosphate  (cytosol)
   Genes: aas [SFV_2914]